Relations of Homo sapiens RPL13P12 in Comparative Toxicogenomics Database, through Pathway Commons

RPL13P12 is affected by methylparaben [PMID 31745603]; perfluorooctane-1-sulfonic acid [PMID 27153767].